KLF4 (KLF transcription factor 4)
Homo sapiens, TRRUST v2

Content: regulatory links found by sentence-based text mining and checked by hand

Activated targets (20):
- ALPI (alkaline phosphatase, intestinal): PMID 12919939
- ATF3 (activating transcription factor 3): PMID 21205742
- BDKRB2 (bradykinin receptor B2): PMID 15632413
- CD14 (CD14 molecule): PMID 17762869
- CDH1 (cadherin 1): PMID 22407433, 23376074
- CDH5 (cadherin 5): PMID 20724706
- CDKN1B (cyclin dependent kinase inhibitor 1B): PMID 22170594
- CDKN1C (cyclin dependent kinase inhibitor 1C): PMID 19544095
- GPA33 (glycoprotein A33): PMID 19551868
- HBA1 (hemoglobin subunit alpha 1): PMID 20331458
- HBA2 (hemoglobin subunit alpha 2): PMID 20331458
- HSPA8 (heat shock protein family A (Hsp70) member 8): PMID 18379898
- IL6 (interleukin 6): PMID 23846700
- KRT19 (keratin 19): PMID 10859317
- LAMA1 (laminin subunit alpha 1): PMID 17141338
- LAMA3 (laminin subunit alpha 3): PMID 11551969
- MMP2 (matrix metallopeptidase 2): PMID 22407433
- NANOG (Nanog homeobox): PMID 19522013
- PFKP (phosphofructokinase, platelet): PMID 21586797
- THBD (thrombomodulin): PMID 19661484

Repressed targets (11):
- BIRC5 (baculoviral IAP repeat containing 5): PMID 19361279
- CCNB1 (cyclin B1): PMID 14627709
- GDF15 (growth differentiation factor 15): PMID 22750490, 20385121
- HDC (histidine decarboxylase): PMID 14670968, 17827213
- IFITM3 (interferon induced transmembrane protein 3): PMID 21531817
- IL1B (interleukin 1 beta): PMID 22449968
- LXN (latexin): PMID 23364479
- ODC1 (ornithine decarboxylase 1): PMID 12297499
- RARA (retinoic acid receptor alpha): PMID 19531492
- SOD1 (superoxide dismutase 1): PMID 23370975
- VDR (vitamin D receptor): PMID 22677193

Targets reported both ways (3):
- TP53 (tumor protein p53): PMID 21132436, 17308127, 18511453
- CCND1 (cyclin D1): PMID 21132436, 21224073, 10908361, 19737957
- CDKN1A (cyclin dependent kinase inhibitor 1A): PMID 18645021, 19737957, 21132436, 21652709, 21224073, 22750490

Targets, direction not stated (6):
- CDX2 (caudal type homeobox 2): PMID 23202735
- IVL (involucrin): PMID 23599428
- ZNF750 (zinc finger protein 750): PMID 25228645
- VEGFA (vascular endothelial growth factor A): PMID 23926105
- CYP1A1 (cytochrome P450 family 1 subfamily A member 1): PMID 9651398
- TAGLN (transgelin): PMID 19486889
